Pathway figure: Schematic diagram of the pathogen-derived molecules used to escape cytokine-sensing pathways in cells
Paper: Innate Immune Evasion of Alphaherpesvirus Tegument Proteins. Linjiang Yang, et al. Front Immunol. 2019;10:2196. PMC6753173, F5
Possible Homo sapiens genes, matched automatically to the figure's text: JAK1, TYK2, STAT1, STAT2, IRF9, EIF2A, IFNAR1, IFNAR2, IFIT3

Caption: A schematic diagram of the pathogen-derived molecules used to escape cytokine-sensing pathways in cells. In the basic transmission process of the JAK/STAT signaling pathway, the binding of cytokines to their receptors causes dimerization of the receptor molecules. The close proximity, of JAKs to the receptors enables their activation through interactive tyrosine phosphorylation. The immune evasion effect of the virus can be achieved through the degradation of IFNAR1 and ISG mRNA.
